Pathway figure: Coexpression of the genes for fatty acid biosynthesis
Paper: Articulation of three core metabolic processes in Arabidopsis: Fatty acid biosynthesis, leucine catabolism and starch metabolism. Wieslawa I Mentzen, et al. BMC Plant Biol. 2008;8:76-76. PMC2483283, Figure 4
Possible Homo sapiens genes, matched automatically to the figure's text: ACP1, ACP4, ACP5, SSD

Caption: Coexpression of the genes for fatty acid biosynthesis. A – Fatty acid biosynthesis in chloroplast. Candidate genes for enzymatic function (enzyme names in blue) are shown in black or red font; genes whose Locus ID is in red are co-expressed. These genes form connected network in Fig. 2B and encode all enzymes required for the biosynthesis of 18-carbon fatty acids from acetyl-CoA (sequence of reactions on the lighter green background), as well as genes for producing of acetyl-CoA substrate, and for biosynthesis of biotin and lipoic acid, obligate cofactors for the acetyl-CoA carboxylase and for pyruvate dehydrogenase (sequence of reactions on the lighter yellow background). Gene for pyruvate kinase (on yellow background, identified by search for genes co-expressed with MOD1), required for production of pyruvate, is also co-expressed with genes from the fatty acid biosynthesis pathway [see Additional file for the correspondence between gene names and Locus IDs]. B – Expression profiles of the 11 most tightly co-expressed genes from fatty acid biosynthesis module across 956 microarray chips (top panel) and, for comparison, expression profiles of the 11 randomly chosen genes (bottom panel). Experiments with tissues and organ samples are denoted: WP, whole plant; RL, rosette leaf; F, fruit; R, root; S, shoot; SD, seed; L, leaf; FL, flower; G, male gametophyte; H, hypocotyls; LA, leaf apex; O, other. ABC, acyl transporter; ACC, heteromeric acetyl-CoA carboxylase; ACS, acetyl-CoA synthetase; BIO2, biotin synthase; ENR, enoyl-[ACP] reductase; FAD, fatty acyl-[ACP] desaturase; FAT, fatty acyl-[ACP] thioesterase; HD, 3-hydroxyacyl-[ACP] dehydratase; KAR, 3-ketoacyl – [ACP] reductase; KAS, 3-ketoacyl-[ACP] synthase; LACS, plastidial long-chain acyl-CoA synthetase; lipS, lipoate synthase; lipT, lipoate transferase; MAT, malonyl-CoA:ACP transacylase; PDHC, pyruvate dehydrogenase complex; PK, pyruvate kinase.
